TXLNA: pathway-derived functional interactions
Reactome functional interaction network. Organism: Homo sapiens.

TXLNA is functionally linked, without direction, to [same complex, shared input] STX3, STX4.
TXLNA is inhibited by (-) [inhibition, same complex, shared input] STX1A.
TXLNA is inhibited by (-) [inhibition] SNAP25, STXBP2.